Pathway figure: Schematic summarizing the molecular mechanisms contributing to cancer progression
Paper: Inflammaging and Oxidative Stress in Human Diseases: From Molecular Mechanisms to Novel Treatments. Li Zuo, et al. Int J Mol Sci. 2019 Sep;20(18):4472. PMC6769561, Figure 2
Possible Homo sapiens genes, matched automatically to the figure's text: TPPP, NOX1, EGFR, STAT3

Caption: Schematic summarizing the molecular mechanisms contributing to cancer progression. EGFR, epidermal growth factor receptor; IL-1, interleukin-1; IL-6, interleukin-6; MAPK/ERK, mitogen-activated protein kinase/extracellular regulated protein kinases; NF-κB, nuclear factor kappa-light-chain-enhancer of activated B; NOX1, NADPH oxidase 1; PFK, phosphofructokinase; PI3K/AKT, phosphatidyl inositol 3-kinase/protein kinase B; PPP, pentose phosphate pathway; ROS, reactive oxygen species; SIRT1, sirtuin-1; STAT3, signal transducers and activators of transcription 3; TNF-α, tumor necrosis factor-α.
